MNXR166646: DNA oxidative demethylase

Reaction: a methylated nucleobase within DNA (MNXM1090438) + 2-oxoglutarate (MNXM1368744) + O2 (MNXM735438) = a nucleobase within DNA (MNXM1090439) + formaldehyde (MNXM1364673) + CO2 (MNXM13) + succinate (MNXM25)
Not balanced or not checked.
Compounds:
- a methylated nucleobase within DNA (MNXM1090438; rheaG:12192)
- 2-oxoglutarate (MNXM1368744; chebi:16810), C5H4O5, charge -2, SMILES O=C([O-])CCC(=O)C(=O)[O-]
- O2 (MNXM735438; chebi:15379), O2, charge 0, SMILES O=O
- a nucleobase within DNA (MNXM1090439; rheaG:12193)
- formaldehyde (MNXM1364673; chebi:16842), CH2O, charge 0, SMILES [H]C([H])=O
- CO2 (MNXM13; chebi:16526), CO2, charge 0, SMILES O=C=O
- succinate (MNXM25; chebi:30031), C4H4O4, charge -2, SMILES O=C([O-])CCC(=O)[O-]
EC numbers: 1.14.11.33 (DNA oxidative demethylase)

The same reaction in each source database:
- Rhea 30299: a methylated nucleobase within DNA + 2-oxoglutarate + O2 = a nucleobase within DNA + formaldehyde + succinate + CO2
